7-Hydroxyacyl-acyl-carrier-proteins (cpd36770) in ModelSEED biochemistry

formula C27H49N3O10PR3S, charge 0; SMILES *CCCCCCC(O)CCCCCC(=O)SCCNC(=O)CCNC(=O)[C@H](O)C(C)(C)COP(=O)([O-])OC[C@H]([NH2+]*)C(*)=O

Synonyms: a 7-hydroxy-long-chain acyl-[acp]

MetaCyc 7-Hydroxyacyl-acyl-carrier-proteins

Formed in:
- O2 + 2 H+ + Long-Chain-Acyl-ACPs + Reduced-flavodoxins <=> H2O + Oxidized-flavodoxins + 7-Hydroxyacyl-acyl-carrier-proteins (rxn41035)
Consumed in:
- O2 + 2 H+ + Reduced-flavodoxins + 7-Hydroxyacyl-acyl-carrier-proteins <=> H2O + Oxidized-flavodoxins + 7-8-Dihydroxyacyl-acyl-carrier-proteins (rxn43357)